SynGO synapse annotation of Grik5
Organism: Mus musculus
Type: Gene Ontology causal activity model
Rationale: The authors show that slow KAR-mediated postsynaptic responses in MF-CA3 synapses are mediated by GluK2/GluK5 heteromers via sensitivity to UBP310, a compound that was first to be selective for GluK1 or GluK3 containing KARs only. Authors show that UBP310 is an antagonist of GluK2/GluK5 heteromers and not of GluK2 homomeric KARs in a heterologous system. Via activity of the UBP310 compound in GluK1 or GluK3 KO animals the action of UBP310 on GluK2/GluK5 heteromers and not GluK1 or GluK3 containing KARs is confirmed. Note: Of Gluk5 is it known that it is unable to form functional homopentameric KARs. It is known to form GluK2/GluK5 heteropentamers that represent a large portion of all KAR-mediated responses in the mammalian brain.. Experimental description: "Mouse parasagittal brain slices of 14- to 21-day-old C57BL/6 wild-type and GluK1 and GluK3 knockout mice were..." - Species of the overexpressed GluK2 and Gluk5 proteins is not stated in the paper. Annotation based on the data obtained with the antagonist in vivo.
Gene products: Grik5

Annotated activities:
1. transmitter-gated monoatomic ion channel activity involved in regulation of postsynaptic membrane potential, enabled by Grik5 [cell-based assay, electrophysiology assay, over expression analysis, patch-clamp recording, pharmacological assay: PMID 22345355]
   occurs in: hippocampal mossy fiber to CA3 synapse [PMID 22345355]